MNXR165307: sucrose-3-isobutanoyl-4-isovalroyl-3'-isovaleroyl-2-acetyltransferase

Reaction: acetyl-CoA (MNXM1104266) + 3-isobutanoyl-3',4-di(3-methylbutanoyl)sucrose (MNXM683057) = 2-acetyl-3-isobutanoyl-3',4-di(3-methylbutanoyl)sucrose (MNXM683046) + CoA (MNXM727276)
Mass and charge balanced.
Compounds:
- acetyl-CoA (MNXM1104266; chebi:57288), C23H34N7O17P3S, charge -4, SMILES CC(=O)SCCNC(=O)CCNC(=O)[C@H](O)C(C)(C)COP(=O)([O-])OP(=O)([O-])OC[C@H]1O[C@@H](N2C=NC3=C2N=CN=C3N)[C@H](O)[C@@H]1OP(=O)([O-])[O-]
- 3-isobutanoyl-3',4-di(3-methylbutanoyl)sucrose (MNXM683057; metacycM:CPD-19054), C26H44O14, charge 0, SMILES CC(C)CC(=O)O[C@H]1[C@H](OC(=O)C(C)C)[C@@H](O)[C@@H](O[C@]2(CO)O[C@H](CO)[C@@H](O)[C@@H]2OC(=O)CC(C)C)O[C@@H]1CO
- 2-acetyl-3-isobutanoyl-3',4-di(3-methylbutanoyl)sucrose (MNXM683046; metacycM:CPD-19058), C28H46O15, charge 0, SMILES CC(=O)O[C@H]1[C@@H](O[C@]2(CO)O[C@H](CO)[C@@H](O)[C@@H]2OC(=O)CC(C)C)O[C@H](CO)[C@@H](OC(=O)CC(C)C)[C@@H]1OC(=O)C(C)C
- CoA (MNXM727276; chebi:57287), C21H32N7O16P3S, charge -4, SMILES CC(C)(COP(=O)([O-])OP(=O)([O-])OC[C@H]1O[C@@H](N2C=NC3=C2N=CN=C3N)[C@H](O)[C@@H]1OP(=O)([O-])[O-])[C@@H](O)C(=O)NCCC(=O)NCCS
EC numbers: 2.3.1

The same reaction in each source database:
- MetaCyc RXN18C3-40 (sucrose-3-isobutanoyl-4-isovalroyl-3'-isovaleroyl-2-acetyltransferase): 3-isobutanoyl-3',4-di(3-methylbutanoyl)sucrose + acetyl-CoA => 2-acetyl-3-isobutanoyl-3',4-di(3-methylbutanoyl)sucrose + coenzyme A
